Pathway: (R)-pantothenate biosynthesis
Organism: Lysinibacillus sphaericus (strain C3-41)

Class: Cofactor biosynthesis

Sub-pathway: (R)-pantoate from 3-methyl-2-oxobutanoate
Step 1 of 2: 3-methyl-2-oxobutanoate hydroxymethyltransferase, gene panB (Bsph_1987), UniProt B1HU19, EC 2.1.2.11
  (6R)-5,10-methylene-5,6,7,8-tetrahydrofolate + 3-methyl-2-oxobutanoate + H2O = 2-dehydropantoate + (6S)-5,6,7,8-tetrahydrofolate [RHEA:11824]
  Cofactors: Mg(2+)
  Location: Cytoplasm
  Function: Catalyzes the reversible reaction in which hydroxymethyl group from 5,10-methylenetetrahydrofolate is transferred onto alpha-ketoisovalerate to form ketopantoate.
  Evidence for the pathway: by sequence model

Sub-pathway: (R)-pantothenate from (R)-pantoate and beta-alanine
Step 1 of 1: Pantothenate synthetase, gene panC (Bsph_1988), UniProt B1HU20, EC 6.3.2.1
  (R)-pantoate + beta-alanine + ATP = (R)-pantothenate + AMP + diphosphate + H(+) [RHEA:10912]
  Location: Cytoplasm
  Evidence for the pathway: by sequence model
